Mmp7 (MGI:MGI:103189)
Organism: Mus musculus
Type: Gene Ontology causal activity model

Annotated activities:
- Mmp7 acts causally upstream of or within antibacterial peptide biosynthetic process [PMID 20056603]
- Mmp7 acts causally upstream of or within defense response to bacterium [PMID 11248802]
- Mmp7 acts causally upstream of or within defense response to Gram-negative bacterium [PMID 11248802]
- Mmp7 acts causally upstream of or within response to xenobiotic stimulus [PMID 11248802]
- Mmp7 acts causally upstream of or within regulation of cell population proliferation (occurs in intestine) [PMID 9037065]
- Mmp7 acts causally upstream of or within antibacterial peptide secretion [PMID 11248802]
- Mmp7 acts causally upstream of or within proteolysis [PMID 20056603]
- Mmp7 acts causally upstream of or within defense response to Gram-positive bacterium [PMID 11248802]
- Mmp7 has peptidase activity [PMID 20056603]